Involvement of inflammation and its related microRNAs in hepatocellular carcinoma
Involvement of inflammation and its related microRNAs in hepatocellular carcinoma. Ke Jin, et al. Oncotarget. 2017 Mar 28;8(13):22145-22165. PMC5400654, F4

In the canonical NF-κB pathway, IL-1, LPS or TNF-α activate IL-1R, TLRs and TNFR respectively, leading to the activation of the IKK complex which can phosphorylate IκB-α. This phosphorylation results in the polyubiquitination and subsequent proteasomal degradation of IκB-α. The released NF-κB p50-p65 dimers then translocate into nucleus and activate target gene transcription. In the non-canonical pathway, activation of CD40, LTβR, etc. leads to activation of IKK-α by NIK. IKK-α homodimers can then phosphorylate p100 subunit, which is a prerequisite for the polyubiquitination of p100 and its proteasomal processing to p52. Then RelB-p52 heterodimers translocate into nucleus and activate transcription of target genes.

Automatic matches of the figure's words to Homo sapiens gene names (unchecked): LTB, CD40, LTBR, MYD88, TRADD, TRAF2, TRAF3, TRAF5, TRAF6, RELB
